# GFRA4+RET
Organism: Homo sapiens
Identifier: complex of P07949_Q9GZZ7

Regulation collected from pathway and interaction resources:
- PSPN (Persephin) acts on GFRA4+RET [CellChatDB, CellPhoneDB, ICELLNET; PMID 11544108, 9491986]

Intercellular roles and location: adhesion, cell adhesion, cell surface, extracellular, plasma membrane, plasma membrane transmembrane, receptor, transmembrane